Itacitinib adipate (JAN/USAN)
KEGG drug D10945

[Properties]
* Formula: C26H23F4N9O. C6H10O4
* Exact mass: 699.2541
* Mol weight: 699.65

[Efficacy]
* Antineoplastic, Janus kinase (JAK) inhibitor

[Targets]
* JAK1

[Pathways of the targets]
* PI3K-Akt signaling pathway (hsa04151)
* JAK-STAT signaling pathway (hsa04630)

[Class]
* Anti-inflammatory
* DG01985  Disease modifying anti-rheumatic drug (DMARD)
* DG02020  JAK inhibitor

[Classification]
* Anatomical Therapeutic Chemical (ATC) classification > L ANTINEOPLASTIC AND IMMUNOMODULATING AGENTS > L04 IMMUNOSUPPRESSANTS > L04A IMMUNOSUPPRESSANTS > L04AF Janus-associated kinase (JAK) inhibitors > L04AF05 Itacitinib
* Drug groups > Anti-inflammatory > DG01985  Disease modifying anti-rheumatic drug (DMARD) > DG02020  JAK inhibitor > DG02833  Itacitinib
* Target-based classification of drugs > Protein kinases > Non-receptor tyrosine kinases > JAK family > JAK1

[Comment]
* ATC code: L04AF05
* Chemical structure group: DG02833

[Cross-references]
* CAS: 1334302-63-4
* PubChem: 342581798
